Malondialdehyde
Cairina moschata, Comparative Toxicogenomics Database, MeSH D008315

Effects on cell and tissue processes:
- bisabolol inhibits the reaction [[[Cadmium Chloride results in increased abundance of Cadmium] which results in increased detection of oxidative stress] which results in increased abundance of Malondialdehyde], in Liver (PMID 36419731)
- [[Cadmium Chloride results in increased abundance of Cadmium] which results in increased detection of oxidative stress] which results in increased abundance of Malondialdehyde, in Liver (PMID 36419731)
- [Gliotoxin results in increased detection of oxidative stress] which results in increased abundance of Malondialdehyde (PMID 36990423)
